Curated chemical-gene interactions, Comparative Toxicogenomics Database
Organism: Homo sapiens

The compound results in increased activity of protein:
- SLC22A6, SLC22A8 (PMID 36958672)

The compound binds to protein:
- SLC13A3 (PMID 12397032)

Interactions in context:
- APP protein mutant form results in decreased abundance of the compound (PMID 39172838)
- PF-06840003 inhibits the reaction [APP protein mutant form results in decreased abundance of the compound] (PMID 39172838)
- [Oleanolic Acid analog binds to the compound] which results in increased expression of BAX mRNA (PMID 31401087)
- [Oleanolic Acid analog binds to the compound] which results in increased expression of BAX protein (PMID 31401087)
- [Oleanolic Acid analog binds to the compound] which results in decreased expression of BCL2L1 mRNA (PMID 31401087)
- [Oleanolic Acid analog binds to the compound] which results in decreased expression of BCL2L1 protein (PMID 31401087)
- DEK protein affects the chemical synthesis of and affects the secretion of the compound (PMID 28558019)
- MAPT protein mutant form results in decreased abundance of the compound (PMID 39172838)
- PF-06840003 inhibits the reaction [MAPT protein mutant form results in decreased abundance of the compound] (PMID 39172838)
- [Oleanolic Acid analog binds to the compound] which results in decreased expression of MYC mRNA (PMID 31401087)
- [Oleanolic Acid analog binds to the compound] which results in decreased expression of MYC protein (PMID 31401087)
- [Oleanolic Acid analog binds to the compound] which results in decreased expression of NFKB1 mRNA (PMID 31401087)
- [Oleanolic Acid analog binds to the compound] which results in decreased expression of PTGS2 mRNA (PMID 31401087)
- [Oleanolic Acid analog binds to the compound] which results in decreased expression of PTGS2 protein (PMID 31401087)
- [Oleanolic Acid analog binds to the compound] which results in decreased expression of RELA mRNA (PMID 31401087)
- [the compound results in increased activity of SLC22A6 protein] which results in increased uptake of p-Aminohippuric Acid (PMID 36958672)
- [the compound results in increased activity of SLC22A8 protein] which results in increased uptake of p-Aminohippuric Acid (PMID 36958672)
- [Oleanolic Acid analog binds to the compound] which results in decreased expression of STAT3 mRNA (PMID 31401087)

Effects on cell and tissue processes:
- [[Adenosine Triphosphate co-treated with lipopolysaccharide, Escherichia coli O111 B4] affects carboxylic acid metabolic process] which results in increased abundance of the compound, in THP-1 Cells (PMID 37001609)
- [[Adenosine Triphosphate co-treated with lipopolysaccharide, Escherichia coli O111 B4 co-treated with hydroxysafflor yellow A] affects carboxylic acid metabolic process] which results in increased abundance of the compound, in THP-1 Cells (PMID 37001609)
- [Ribavirin affects carboxylic acid metabolic process] which results in increased abundance of the compound, in Lung, Cell Line, Tumor (PMID 36529159)
- [sodium arsenite affects carboxylic acid metabolic process] which results in increased abundance of the compound, in Hep G2 Cells (PMID 38734222)
- [[Vehicle Emissions results in increased abundance of Air Pollutants] which affects cellular metabolic process] which affects the abundance of the compound, in Lung (PMID 37141245)
- [[Polystyrenes results in increased abundance of Microplastics] which affects metabolic process] which results in increased abundance of the compound, in Liver, Epithelial Cells, Cell Line, Transformed (PMID 38065500)
- Glucose affects the reaction [the compound promotes the reaction [Diquat affects NAD biosynthetic process]], in HT29 Cells (PMID 28108222)
- the compound promotes the reaction [Diquat affects NAD biosynthetic process], in HT29 Cells (PMID 28108222)
- [Oleanolic Acid analog binds to the compound] which results in increased negative regulation of cell population proliferation, in Hep G2 Cells (PMID 31401087)
- [Oleanolic Acid analog binds to the compound] which results in increased negative regulation of protein localization to nucleus, in Hep G2 Cells (PMID 31401087)
- [[Oleanolic Acid analog binds to the compound] which results in increased negative regulation of protein localization to nucleus] which affects the localization of NFKB1 protein, in Hep G2 Cells (PMID 31401087)
- [[Oleanolic Acid analog binds to the compound] which results in increased negative regulation of protein localization to nucleus] which affects the localization of RELA protein, in Hep G2 Cells (PMID 31401087)
- [[Oleanolic Acid analog binds to the compound] which results in increased negative regulation of protein localization to nucleus] which affects the localization of STAT3 protein, in Hep G2 Cells (PMID 31401087)
- [[Oleanolic Acid analog binds to the compound] which results in increased negative regulation of protein localization to nucleus] which affects the localization of STAT5A protein, in Hep G2 Cells (PMID 31401087)
- [[Oleanolic Acid analog binds to the compound] which results in increased negative regulation of protein localization to nucleus] which affects the localization of STAT5B protein, in Hep G2 Cells (PMID 31401087)
- [[Melatonin co-treated with ortho-topolin riboside] affects organic acid metabolic process] which results in decreased abundance of the compound, in Lung, Cell Line, Tumor (PMID 38325522)
- [ortho-topolin riboside affects organic acid metabolic process] which results in decreased abundance of the compound, in Lung, Cell Line, Tumor (PMID 38325522)
- the compound inhibits the reaction [1-cyclopropyl-4-(4-((5-methyl-3-(3-(4-(trifluoromethoxy)phenyl)-1,2,4-oxadiazol-5-yl)-1H-pyrazol-1-yl)methyl)pyridin-2-yl)piperazine results in decreased positive regulation of oxidative phosphorylation], in Lung, Cell Line, Tumor (PMID 24403227)
- the compound inhibits the reaction [Rotenone results in decreased positive regulation of oxidative phosphorylation], in Lung, Cell Line, Tumor (PMID 24403227)
- [ochratoxin A affects regulation of cellular metabolic process] which results in decreased abundance of the compound, in Kidney Tubules, Proximal, Cell Line (PMID 30559759)
- [potassium bromate affects regulation of cellular metabolic process] which results in increased abundance of the compound, in Kidney Tubules, Proximal, Cell Line (PMID 30559759)
- STF 083010 affects the reaction [the compound affects regulation of mitochondrial membrane potential], in Neurons, Cell Line, Tumor, Mitochondria (PMID 37482139)
- the compound affects regulation of mitochondrial membrane potential, in Neurons, Cell Line, Tumor, Mitochondria (PMID 37482139)
- [4-amylcinnamoylanthranilic acid co-treated with 2,3-dimethylsuccinic acid] inhibits the reaction [[Sodium results in increased succinate import across plasma membrane] which results in increased uptake of the compound], in Kidney Tubules, Proximal, Cells, Cultured (PMID 36087010)
- 4-amylcinnamoylanthranilic acid inhibits the reaction [[Sodium results in increased succinate import across plasma membrane] which results in increased uptake of the compound], in Kidney Tubules, Proximal, Cells, Cultured (PMID 36087010)
- SLC13A2 affects the reaction [[Sodium results in increased succinate import across plasma membrane] which results in increased uptake of the compound], in Kidney Tubules, Proximal, Cells, Cultured (PMID 36087010)
- [bisphenol A affects succinate metabolic process] which results in increased secretion of the compound, in Hep G2 Cells (PMID 31121516)
- [Niclosamide affects succinate metabolic process] which results in increased abundance of the compound, in Neurons, Cell Line, Transformed, Intracellular Space (PMID 36318118)
- [Propofol affects succinate metabolic process] which results in increased abundance of the compound, in Ovary, Cell Line, Tumor (PMID 36207479)

Compound: Succinic Acid (MeSH D019802)
